ammonium ferric sulfate
Homo sapiens, Comparative Toxicogenomics Database, MeSH C049467

Interactions in context:
- HEPHL1 protein results in increased oxidation of ammonium ferric sulfate (PMID 20685892)
- ammonium ferric sulfate promotes the reaction [TF protein results in increased uptake of Iron] (PMID 11335103)

Effects on cell and tissue processes:
- ammonium ferric sulfate results in decreased apoptotic process, in Mammary Glands, Human, Cell Line, Tumor (PMID 16213648)
